Novel LncRNA WASH5P Inhibits Colorectal Cancer Carcinogenesis via Targeting AKT Signaling Pathway
The Novel LncRNA WASH5P Inhibits Colorectal Cancer Carcinogenesis via Targeting AKT Signaling Pathway. Hongyun Wei, et al. Front Oncol. 2022;12:923425. PMC9309812, F5

Schematic model of the role of lncRNA WASH5P in colorectal cancer. lncRNA WASH5P could inhibit CRC via repressing the AKT signaling pathway and EMT.
